MNXR113077: NDP-glucose:3-phospho-D-glycerate 2-alpha-D-glucosyltransferase

Reaction: (2R)-2-O-(alpha-D-glucopyranosyl)-3-phospho-glycerate + NDP = (2R)-3-phosphoglycerate + an NDP-alpha-D-glucose
Not balanced or not checked.
Compounds:
- (2R)-2-O-(alpha-D-glucopyranosyl)-3-phospho-glycerate (MNXM1033; chebi:62600), C9H14O12P, charge -3, SMILES O=C([O-])[C@@H](COP(=O)([O-])[O-])O[C@H]1O[C@H](CO)[C@@H](O)[C@H](O)[C@H]1O
- NDP (MNXM735702; keggC:C00454), C5H11O10P2*, charge 0, SMILES [*][C@@H]1O[C@H](COP(=O)(O)OP(=O)(O)O)[C@@H](O)[C@H]1O
- (2R)-3-phosphoglycerate (MNXM727604; chebi:58272), C3H4O7P, charge -3, SMILES O=C([O-])[C@H](O)COP(=O)([O-])[O-]
- an NDP-alpha-D-glucose (MNXM741132; chebi:76533), C11H19O15P2*, charge -2, SMILES [*][C@@H]1O[C@H](COP(=O)([O-])OP(=O)([O-])O[C@H]2O[C@H](CO)[C@@H](O)[C@H](O)[C@H]2O)[C@@H](O)[C@H]1O
EC numbers: 2.4.1.266 (glucosyl-3-phosphoglycerate synthase)

The same reaction in each source database:
- KEGG R09663 (NDP-glucose:3-phospho-D-glycerate 2-alpha-D-glucosyltransferase): NDP-glucose + 3-Phospho-D-glycerate <=> NDP + 2-O-(alpha-D-Glucopyranosyl)-3-phospho-D-glycerate
